A KEGG ortholog group

Pathways
- Virion - Adenovirus (map03267)

Functional classification
- KEGG Orthology (KO) > Brite Hierarchies > Viral protein families > Viral proteins
- Viral proteins > dsDNA viruses > Human adenovirus

The ortholog described above: Mastadenovirus pre-hexon-linking protein IIIa
KEGG ortholog K26001
Symbol: L1

References
- Roberts RJ et al. DNA sequences from the adenovirus 2 genome. J Biol Chem 259:13968-75 (1984) PMID:6334081
- San Martin C et al. Localization of the N-terminus of minor coat protein IIIa in the adenovirus capsid. J Mol Biol 383:923-34 (2008) doi:10.1016/j.jmb.2008.08.054
